Data on one enzyme class from the literature (BRENDA)
Reaction: UDP-4-amino-4-deoxy-beta-L-arabinopyranose + 2-oxoglutarate = UDP-beta-L-threo-pentapyranos-4-ulose + L-glutamate

Natural substrates and products:
- UDP-beta-L-threo-pentapyranos-4-ulose + L-glutamate <=> UDP-4-amino-4-deoxy-beta-L-arabinose + 2-oxoglutarate (ArnB catalyzes the reversible transfer of the amino group from glutamate to the acceptor, uridine 5'-(beta-L-threo-pentapyranosyl-4''-ulose diphosphate), the intermediate that is synthesized by ArnA from UDP-glucuronic acid.the enzyme is highly selective for glutamate as the amine donor, but the equilibrium constant in the direction of UDP-4-amino-4-deoxy-beta-L-arabinose formation is unfavorable); Escherichia coli [Breazeale 2003]
- UDP-beta-L-threo-pentapyranos-4-ulose + L-glutamate <=> UDP-4-amino-4-deoxy-beta-L-arabinose + 2-oxoglutarate (lipid A modification with 4-amino-4-deoxy-L-arabinose confers on certain pathogenic bacteria, such as Salmonella, resistance to cationic antimicrobial peptides, including those derived from the innate immune system ArnB catalysis of amino group transfer from glutamic acid to the 4''-position of a UDP-linked keto-pyranose molecule to form UDP-4-amino-4-deoxy-L-arabinose represents a key step in the lipid A modification pathway); Salmonella enterica subsp. enterica serovar Typhimurium [Noland 2002]

Substrates and products:
- UDP-beta-L-threo-pentapyranos-4-ulose + L-glutamate <=> UDP-4-amino-4-deoxy-beta-L-arabinose + 2-oxoglutarate; Salmonella enterica subsp. enterica serovar Typhimurium [Noland 2002]
- UDP-beta-L-threo-pentapyranos-4-ulose + L-glutamate <=> UDP-4-amino-4-deoxy-beta-L-arabinose + 2-oxoglutarate (the enzyme is highly selective for glutamate as the amine donor, but the equilibrium constant in the direction of UDP-4-amino-4-deoxy-beta-L-arabinose formation is unfavorable. The rate of transamination with L-methionine, L-glutamine, and L-alanine is measurable at 5%, 2%, and 1%, respectively, of the rate observed with L-glutamate); Escherichia coli [Breazeale 2003]

Cofactors:
- pyridoxal 5'-phosphate (the pyridoxal phosphate is converted to the pyridoxamine form in the presence of excess glutamate); Escherichia coli [Breazeale 2003]

Localisation:
- cytoplasm; Escherichia coli [Breazeale 2003]

pH optimum:
- 7.5 (assay at); Escherichia coli [Breazeale 2003]

Temperature optimum:
- 30 °C (assay at); Escherichia coli [Breazeale 2003]

Cloning:
- hanging drop vapor diffusion method, high-resolution crystal structures are solved for two native forms and one covalently inhibited form of Salmonella typhimurium ArnB (crystal structure of ArnB aminotransferase with pyridomine 5'-phosphate, crystal structure of ArnB transferase with pyridoxal 5'-phosphate, crystal structure of ArnB aminotransferase with cycloserine and pyridoxal 5'-phosphate); Salmonella enterica subsp. enterica serovar Typhimurium [Noland 2002]
- overexpressed using a T7lac promoter-driven construct, hexahistidine-tagged fusion protein; Escherichia coli [Breazeale 2003]

Enzyme: EC 2.6.1.87: UDP-4-amino-4-deoxy-L-arabinose aminotransferase.
Class: Transferases > Transferring nitrogenous groups > Transaminases
KEGG pathways: Amino sugar and nucleotide sugar metabolism
MetaCyc pathways: polymyxin resistance
Protein:
- Salmonella enterica subsp. enterica serovar Typhimurium [Noland 2002]
- arnB (P77690); Escherichia coli [Breazeale 2003]

References:
[Breazeale 2003] Breazeale, S.D.; Ribeiro, A.A.; Raetz, C.R. Origin of lipid A species modified with 4-amino-4-deoxy-L-arabinose in polymyxin-resistant mutants of Escherichia coli. An aminotransferase (ArnB) that generates UDP-4-deoxyl-L-arabinose (2003), J. Biol. Chem., 278, 24731-24739.
[Noland 2002] Noland, B.W.; Newman, J.M.; Hendle, J.; Badger, J.; Christopher, J.A.; Tresser, J.; Buchanan, M.D.; Wright, T.A.; Rutter, M.E.; Sanderson, W.E.; Muller-Dieckmann, H.J.; Gajiwala, K.S.; Buchanan, S.G. Structural studies of Salmonella typhimurium ArnB (PmrH) aminotransferase: a 4-amino-4-deoxy-L-arabinose lipopolysaccharide-modifying enzyme (2002), Structure, 10, 1569-1580.